SynGO synapse annotation of Plcb4
GO-CAM causal activity model. Organism: Mus musculus.
Rationale: The authors study the role of PLC b4 in synaptic transmission at cerebellar Purkinje cells. While basal synaptic transmission is normal (figure 3), long-term depression is abolished (Figure 4). Surprisingly, the phenotype was only observed in the rostral cerebellum (lobes 1-6), whereas in the caudal cerebellum (lobes 7-10), no obvious phenotype was observed. Caudal cerebellum may express other PLC isoforms that compensate for the loss of PLC b4 (Figure 2). PLC b4 expression in all cerebellar lobes, and successfull removal of PLC b4 expression, where shown by western blot (figure 2).. Experimental description: Generation of PLCβ4-deficient Mice Mice with a disruption of the PLCβ4 gene were generated in the laboratory of M. Katsuki according to standard methods (27).

Annotated activities:
1. activity of Plcb4 [knockout, patch-clamp recording: PMID 11551922]
   part of: modulation of chemical synaptic transmission (occurs in parallel fiber to Purkinje cell synapse) [PMID 11551922]
2. activity of Plcb4 [knockout, patch-clamp recording: PMID 11551922]
   part of: modulation of chemical synaptic transmission (occurs in glutamatergic synapse (part of cerebellum)) [PMID 11551922]

Gene products: Plcb4